Organism: Homo sapiens
Source: Vesiclepedia, tissue

Members (6):
ANXA7, CD9, HEXB, PDCD6IP, S100A4, TSG101

Category: Transitional papilloma cells